Source: MetaCyc pathway diagram

Processes:
1. O2 + toluene + H+ + NADH => H2O + 4-methylphenol + NAD+
   catalysed by: toluene-4-monooxygenase (TmoF, TmoA, TmoE, TmoC, TmoD, TmoB); toluene 4-monooxygenase (TbuB, TbuV, TbuU, toluene 3-monooxygenase hydroxylase α subunit, TbuC, toluene 3-monooxygenase hydroxylase β subunit)
2. NADH + 4-methylphenol + O2 + H+ => NAD+ + 4-methylcatechol + H2O
   catalysed by: toluene 4-monooxygenase (TbuB, TbuV, TbuU, toluene 3-monooxygenase hydroxylase α subunit, TbuC, toluene 3-monooxygenase hydroxylase β subunit)
3. O2 + 4-methylcatechol => (2Z,4E)-2-hydroxy-5-methyl-6-oxohexa-2,4-dienoate + H+
   catalysed by: TbuE
4. H2O + (2Z,4E)-2-hydroxy-5-methyl-6-oxohexa-2,4-dienoate => H+ + (2Z)-2-hydroxypenta-2,4-dienoate + acetate
   catalysed by: 2-hydroxy-6-oxohepta-2,4-dienoate hydrolase; 2-hydroxymuconate semialdehyde hydrolase; TodF

Pathway name: toluene degradation II (aerobic) (via 4-methylcatechol)

Identifier: TOLUENE-DEG-3-OH-PWY
